5-hexynoyl-ACPs (cpd36561) in ModelSEED biochemistry

formula C20H32N3O9PR2S, charge 0; SMILES *[NH2+][C@@H](COP(=O)([O-])OCC(C)(C)[C@@H](O)C(=O)NCCC(=O)NCCSC(=O)CCCC#C)C(*)=O

Synonyms: O-[S-5-hexynoylpantetheine-4'-phosphoryl]serine residue; a 5-hexynoyl-[acp]; a 5-hexynoyl-[acyl-carrier protein]

MetaCyc 5-hexynoyl-ACPs; ChEBI 86299

Formed in:
- O2 + 2 H+ + 2 Reduced-ferredoxins + 5-hexenoyl-ACPs <=> 2 H2O + 2 Oxidized-ferredoxins + 5-hexynoyl-ACPs (rxn42063, EC 1.14.19.40)
- 2 O2 + 4 H+ + Hexanoyl-ACP + 4 Reduced-ferredoxins <=> 4 H2O + 4 Oxidized-ferredoxins + 5-hexynoyl-ACPs (rxn58297)